(R,R)-chrysanthemol (cpd38483) in ModelSEED biochemistry

formula C10H18O, charge 0; SMILES CC(C)=C[C@@H]1[C@@H](CO)C1(C)C; InChIKey HIPIENNKVJCMAP-RKDXNWHRSA-N

Synonyms: trans-chrysanthemol; [(1R,3R)-2,2-dimethyl-3-(2-methylprop-1-en-1-yl)cyclopropyl]methanol

MetaCyc CPD-22540; ChEBI 143898

Formed in:
- H2O + Chrysanthemyl diphosphate => PPi + (R,R)-chrysanthemol (rxn54782)
Consumed in:
- NAD + (R,R)-chrysanthemol <=> NADH + H+ + (1R,3R)-chrysanthemal (rxn54909)